Nonaflavuxanthin
KEGG compound C22056

## Properties
- Formula: C45H64O
- Exact mass: 620.4957
- Mol weight: 620.99

## Reactions
- Dimethylallyl diphosphate + Lycopene + Acceptor + H2O <=> Nonaflavuxanthin + Reduced acceptor + Diphosphate (R12283, EC 2.5.1.149)
- Dimethylallyl diphosphate + Nonaflavuxanthin + Acceptor + H2O <=> Flavuxanthin + Reduced acceptor + Diphosphate (R12284, EC 2.5.1.149)

## Classification
- Lipids > PR  Prenol lipids > PR01 Isoprenoids > PR0108 Polyterpenes

## Cross-references
- PubChem: 384585116
- LIPIDMAPS: LMPR01080012
